Taurodeoxycholic Acid
Oryzias latipes, Comparative Toxicogenomics Database, MeSH D013657

Effects on cell and tissue processes:
- [bisphenol A affects taurine metabolic process] which results in increased abundance of Taurodeoxycholic Acid, in Ovary (PMID 37581432)
